RHEA:65564: (9Z)-octadecenoyl-CoA + H2O = S-(9Z-octadecenoyl)-4'-phosphopantetheine + adenosine 3',5'-bisphosphate + 2 H(+)

Left side:
- (9Z)-octadecenoyl-CoA [oleoyl-CoA(4−)]: CHEBI:57387; formula C39H64N7O17P3S, charge -4; SMILES CCCCCCCC/C=C\CCCCCCCC(=O)SCCNC(=O)CCNC(=O)[C@H](O)C(C)(C)COP(=O)([O-])OP(=O)([O-])OC[C@H]1O[C@@H](n2cnc3c(N)ncnc32)[C@H](O)[C@@H]1OP(=O)([O-])[O-]
- H2O [water]: CHEBI:15377; formula H2O, charge 0; SMILES O
Right side:
- S-(9Z-octadecenoyl)-4'-phosphopantetheine [S-oleoyl-4'-phosphopantetheine(2−)]: CHEBI:156553; formula C29H53N2O8PS, charge -2; SMILES CCCCCCCC/C=C\CCCCCCCC(=O)SCCNC(=O)CCNC(=O)[C@H](O)C(C)(C)COP(=O)([O-])[O-]
- adenosine 3',5'-bisphosphate [adenosine 3',5'-bismonophosphate(4−)]: CHEBI:58343; formula C10H11N5O10P2, charge -4; SMILES Nc1ncnc2c1ncn2[C@@H]1O[C@H](COP(=O)([O-])[O-])[C@@H](OP(=O)([O-])[O-])[C@H]1O
- 2 x H(+) [hydron]: CHEBI:15378; formula H, charge 1; SMILES [H+]
Reaction SMILES (left to right): CCCCCCCC/C=C\CCCCCCCC(=O)SCCNC(=O)CCNC(=O)[C@H](O)C(C)(C)COP(=O)([O-])OP(=O)([O-])OC[C@H]1O[C@@H](N2C=NC3=C2N=CN=C3N)[C@H](O)[C@@H]1OP(=O)([O-])[O-].[H]O[H]>>CCCCCCCC/C=C\CCCCCCCC(=O)SCCNC(=O)CCNC(=O)[C@H](O)C(C)(C)COP(=O)([O-])[O-].NC1=NC=NC2=C1N=CN2[C@@H]1O[C@H](COP(=O)([O-])[O-])[C@@H](OP(=O)([O-])[O-])[C@H]1O.[H+].[H+]
Status: approved, chemically balanced.
Gene Ontology function: GO:0010945 coenzyme A diphosphatase activity
Specific form of: an acyl-CoA + H2O = an acyl-4'-phosphopantetheine + adenosine 3',5'-bisphosphate + 2 H(+) (RHEA:50044)

Enzymes curated in Swiss-Prot (7 proteins, 6 organisms):
- Homo sapiens (Human): FITM2, Acyl-coenzyme A diphosphatase FITM2 (Q8N6M3; physiological direction left-to-right; experimental; PMID:32915949)
- Bos taurus (Bovine): FITM2, Acyl-coenzyme A diphosphatase FITM2 (A4IFN5; physiological direction left-to-right; by sequence model)
- Mus musculus (Mouse): Fitm2, Acyl-coenzyme A diphosphatase FITM2 (P59266; physiological direction left-to-right; by sequence model)
- Saccharomyces cerevisiae (strain ATCC 204508 / S288c) (Baker's yeast): SCS3, Acyl-coenzyme A diphosphatase SCS3 (P53012; physiological direction left-to-right; by sequence model); YFT2, Acyl-coenzyme A diphosphatase YFT2 (Q06676; physiological direction left-to-right; by sequence model)
- Schizosaccharomyces pombe (strain 972 / ATCC 24843) (Fission yeast): fit1, Acyl-coenzyme A diphosphatase fit1 (Q9HGM4; physiological direction left-to-right; by sequence model)
- Sus scrofa (Pig): FITM2, Acyl-coenzyme A diphosphatase FITM2 (B2LYG4; physiological direction left-to-right; by sequence model)

Literature: PMID:32915949
